Organism: Saccharomyces cerevisiae S288C

Components:
1. SNX4 (Sorting nexin-4, UniProt P47057)
2. ATG20 (Autophagy-related protein 20, UniProt Q07528)

Evidence: physical interaction evidence used in manual assertion (ECO:0000353); intact:EBI-6344753

Complex: SNX4-ATG20 sorting nexin complex
Complex Portal accession: CPX-1377
Also called: SNX4-SNX42 complex

Required on a maturing endosome to sort and export distinct cargo proteins. The heterodimers oligomerize and coat the membrane, driving a transition in topology from a flat membrane to a form the tubular endosomal network thus generating transport vesicles for trafficking of retromer cargoes. SNX4-ATG20 functions on the SNC1 (P31109) v-SNARE recycling pathway to transport SNC1 to the Golgi

Gene Ontology: cytoplasmic side of endosome membrane (GO:0010009); intracellular protein transport (GO:0006886); retrograde transport, endosome to Golgi (GO:0042147)